A compound

Properties:
  Formula: C32H40O19
  Exact mass: 728.2164
  Mol weight: 728.65

Name of this compound: Parishin C
KEGG compound C17466

Cross-references:
  PubChem: 96023814
  ChEBI: 81109
